# asparagine
Type: small molecule
Organism: Homo sapiens
Identifier: CHEBI:22653

Curated causal relations that act on it:
- NARS1 (Asparagine--tRNA ligase, cytoplasmic) down-regulates the quantity of asparagine (small molecule) by chemical modification.
  Evidence (PMID 32788587; Homo sapiens): Asparaginyl-tRNA synthetase1 (NARS1) is a member of the ubiquitously expressed cytoplasmic Class IIa family of tRNA synthetases required for protein translation. Asparaginyl-tRNA synthetase1 (NARS1) belongs to the class IIa family, based upon a 7 beta-strand protein structure. There are two NARS genes: NARS1 functions in the cytoplasm while NARS2 functions in mitochondria, solely responsible for asparagine tRNA charging in these locations.
- NARS2 (Asparaginyl-tRNA synthetase) down-regulates the quantity of asparagine (small molecule) by chemical modification.
  Evidence (PMID 32788587; Homo sapiens): Asparaginyl-tRNA synthetase1 (NARS1) is a member of the ubiquitously expressed cytoplasmic Class IIa family of tRNA synthetases required for protein translation. Asparaginyl-tRNA synthetase1 (NARS1) belongs to the class IIa family, based upon a 7 beta-strand protein structure. There are two NARS genes: NARS1 functions in the cytoplasm while NARS2 functions in mitochondria, solely responsible for asparagine tRNA charging in these locations.